B4GALT4 (Homo sapiens): relations recorded in HumanCyc
Pathway Commons derived these pairs by rule from the database's reactions. Any PMIDs belong to those reactions, and may not test the pair.

B4GALT4 catalyses a step that follows the step catalysed by GALT [PMID 9792633, 35508452].
B4GALT4 catalyses a step that precedes the step catalysed by NME1 [PMID 9792633, 9924799, 35508452]; NME2 [PMID 9792633, 9924799, 35508452]; NME2P1 [PMID 9792633, 35508452]; NME3 [PMID 9792633, 35508452]; NME4 [PMID 9098850, 9792633, 35508452]; NME5 [PMID 9792633, 35508452]; NME6 [PMID 9792633, 35508452]; NME7 [PMID 9792633, 35508452]; RRM1 [PMID 9792633, 16376858, 35508452]; RRM2 [PMID 9792633, 16376858, 35508452]; RRM2B [PMID 9792633, 35508452].